# slyB

Organism: Escherichia coli K-12 MG1655
Source: RegulonDB 14.5
Location: 1719876-1720343, forward strand
Promoter sequences: the transcription start is the capital letter

Genes in order:
1. slyB (b1641): outer membrane lipoprotein SlyB

Transcription units:
- slyB, from promoter slyBp1, start -99 from slyB, sequence ataatcatcatgaatgttttgtttataattggttgatcctactttcattatgatttgctcAtatttggtagaacatgtaac; activated by PhoP-phosphorylated. Unrated evidence.
- slyB, from promoter slyBp2, start -128 from slyB, sequence gttggtagtaaaacattatcttcaaatcaataatcatcatgaatgttttgtttataattgGttgatcctactttcattatg; repressed by PhoP-phosphorylated. Unrated evidence.
